Organism: Homo sapiens
Source: CollecTRI2
Regulator class: transcription cofactor
Content: signed links from curated resources and from text mining of abstracts (ExTRI2); counts in brackets are statements of an increase or a decrease

Activated targets (21):
- BAX (BCL2 associated X, apoptosis regulator): ExTRI2; PMID 27698814
- BECN1 (beclin 1): ExTRI2; PMID 25669656
- CASP9 (caspase 9): ExTRI2; PMID 30552344, 22345097
- CCNA2 (cyclin A2): ExTRI2; PMID 21653699
- CCNE1 (cyclin E1): ExTRI2 (2 up, 0 down); PMID 21653699
- CDC42 (cell division cycle 42): ExTRI2 (2 up, 0 down); PMID 24276241
- CTBP2 (C-terminal binding protein 2): ExTRI2; PMID 32553630
- CXCL8 (C-X-C motif chemokine ligand 8): ExTRI2 (2 up, 0 down); PMID 25113061, 25046208
- EGFR (epidermal growth factor receptor): ExTRI2; PMID 29674627
- IFNB1 (interferon beta 1): ExTRI2; PMID 20097753
- IL27 (interleukin 27): ExTRI2; PMID 28698313
- IL6 (interleukin 6): ExTRI2 (2 up, 0 down); PMID 25113061, 25046208
- IRF1 (interferon regulatory factor 1): ExTRI2; PMID 35926468
- IRF3 (interferon regulatory factor 3): ExTRI2; PMID 20097753
- MMP2 (matrix metallopeptidase 2): ExTRI2; PMID 25693888
- MMP9 (matrix metallopeptidase 9): ExTRI2 (3 up, 0 down); PMID 25113061, 25046208, 26168135
- NPPA (natriuretic peptide A): ExTRI2 (2 up, 0 down); PMID 24703963, 27660028
- PTGS2 (prostaglandin-endoperoxide synthase 2): ExTRI2; PMID 25046208
- SNAI2 (snail family transcriptional repressor 2): ExTRI2 (2 up, 0 down); PMID 29674627
- STAT3 (signal transducer and activator of transcription 3): ExTRI2; PMID 36400972
- TRADD (TNFRSF1A associated via death domain): ExTRI2 (2 up, 0 down); PMID 37904685

Repressed targets (29):
- CASP8 (caspase 8): ExTRI2 (0 up, 5 down); PMID 28723569, 11549272, 26826208, 21339290, 14532003
- CXCL9 (C-X-C motif chemokine ligand 9): ExTRI2; PMID 32846130
- RIPK1 (receptor interacting serine/threonine kinase 1): ExTRI2; PMID 29452637
- CCND1 (cyclin D1): ExTRI2; PMID 27698814
- NAIP (NLR family apoptosis inhibitory protein): ExTRI2; PMID 18434593
- AKT1 (AKT serine/threonine kinase 1): ExTRI2 (1 up, 4 down); PMID 20068047, 22345097, 29799481
- MCL1 (MCL1 apoptosis regulator, BCL2 family member): ExTRI2; PMID 26314849
- BCL2 (BCL2 apoptosis regulator): ExTRI2 (1 up, 1 down); PMID 27698814, 25693888
- MYC (MYC proto-oncogene, bHLH transcription factor): ExTRI2 (1 up, 2 down); PMID 27698814, 30181285
- CASP3 (caspase 3): ExTRI2 (0 up, 8 down); PMID 20667824, 12372615, 20063052, 26188594, 16180223
- XIAP (X-linked inhibitor of apoptosis): ExTRI2 (0 up, 3 down); PMID 18434593
- MXD1 (MAX dimerization protein 1): ExTRI2 (0 up, 3 down); PMID 22895069, 30181285
- BIRC7 (baculoviral IAP repeat containing 7): ExTRI2; PMID 18434593
- CSE1L (chromosome segregation 1 like): ExTRI2; PMID 26668314
- PACS2 (phosphofurin acidic cluster sorting protein 2): ExTRI2; PMID 24633224
- CDKN1A (cyclin dependent kinase inhibitor 1A): ExTRI2; PMID 29984917
- MXD4 (MAX dimerization protein 4): ExTRI2 (0 up, 3 down); PMID 22895069
- BIRC3 (baculoviral IAP repeat containing 3): ExTRI2 (0 up, 5 down); PMID 18434593, 26111062, 21331077, 22895069
- TGM2 (transglutaminase 2): ExTRI2; PMID 16382148
- MAP3K5 (mitogen-activated protein kinase kinase kinase 5): ExTRI2; PMID 22895069
- MAP3K14 (mitogen-activated protein kinase kinase kinase 14): ExTRI2 (0 up, 2 down); PMID 20184394, 20671747, 25246529
- TRAF2 (TNF receptor associated factor 2): ExTRI2 (0 up, 2 down); PMID 18827186, 22895069
- MAPK7 (mitogen-activated protein kinase 7): ExTRI2; PMID 24975362
- CFLAR (CASP8 and FADD like apoptosis regulator): ExTRI2 (1 up, 5 down); PMID 22345097, 30902881
- CRABP2 (cellular retinoic acid binding protein 2): ExTRI2; PMID 21414315
- IL1B (interleukin 1 beta): ExTRI2; PMID 28723569
- BCL2L1 (BCL2 like 1): ExTRI2; PMID 27698814
- RIPK3 (receptor interacting serine/threonine kinase 3): ExTRI2; PMID 28723569
- CBR1 (carbonyl reductase 1): ExTRI2; PMID 35985688

Targets with no sign in the literature, given a positive sign by the database's default rules (10):
- RAC1 (Rac family small GTPase 1): ExTRI2; PMID 22790203
- TNFRSF8 (TNF receptor superfamily member 8): ExTRI2; PMID 19243308
- E2F1 (E2F transcription factor 1): ExTRI2; PMID 21653699
- IKBKG (inhibitor of nuclear factor kappa B kinase regulatory subunit gamma): ExTRI2; PMID 28515292
- PFN2 (profilin 2): ExTRI2; PMID 30352681
- CASP2 (caspase 2): ExTRI2; PMID 16701639
- ARC (activity regulated cytoskeleton associated protein): ExTRI2; PMID 25079338
- HTRA2 (HtrA serine peptidase 2): ExTRI2; PMID 12569127
- EIF4E (eukaryotic translation initiation factor 4E): ExTRI2; PMID 28852129
- MALT1 (MALT1 paracaspase): ExTRI2; PMID 11090634

Regulator: BIRC2 (baculoviral IAP repeat containing 2)
